Pathway figure: Calcineurin pathway in T cells and amplification of NFATc1/A
Paper: Analysis of NFATc1 amplification in T cells for pharmacodynamic monitoring of tacrolimus in kidney transplant recipients. Nynke M. Kannegieter, et al. PLoS One. 2018;13(7):e0201113. PMC6056039, F1
Text mining of the figure suggests these Homo sapiens genes: CD28, LAT, ITK, ZAP70, NFATC1, FOS, MAF, IL2

Caption: The calcineurin pathway is activated upon antigenic stimulation of the CD3/TCR complex in combination with co-stimulatory signals. This in turn activates the signal molecules phospholipase C-γ (PLC-γ) and inositol 1,4,5-trisphosphate (IP3) causing an influx of calcium and the opening of calcium channels in the membrane to maintain intracellular calcium levels. Upon interaction between calcium and the small calcium-binding protein, calmodulin, the phosphatase calcineurin is activated, which dephosphorylates NFAT. There are 13 phosphorylation sites present on NFAT that are known to be dephosphorylated upon activation. Dephosphorylation causes the translocation of NFAT to the nucleus where it will initiate gene transcription through the interaction with other transcription factors, such as AP-1. The signaling pathway is regulated by other signaling pathways, such as the MAPK pathway (JNK) and NFκB pathway. Once in the nucleus, NFAT will act as transcription factor and regulates the production of cytokines and the amplification of the isoform NFATc1/A in a positive autoregulatory feedback loop. The intracellular signaling pathways can also be activated by using PMA/ionomycin as a stimulus, while calcineurin inhibitors, such as TAC, are known to inhibit the calcineurin pathway.
